dTDP-beta-L-4-epi-vancosamine biosynthesis (MetaCyc pathway; reactions matched in BKMS-react)

- glucose-1-phosphate thymidylyltransferase (EC 2.7.7.24) [Escherichia coli K-12 rfbA, rffH; Bacillus subtilis subsp. subtilis str. 168 rmlA]; UTP-monosaccharide-1-phosphate uridylyltransferase (EC 2.7.7.64) [Arabidopsis thaliana USP]; UTP-glucose-1-phosphate uridylyltransferase (EC 2.7.7.9) [Homo sapiens UGP2; Mus musculus Ugp2; Saccharomyces cerevisiae S288C UGP1, YHL012W; Escherichia coli K-12 galF, galU; Arabidopsis thaliana GLCNAC1PUT2, UGP1, UGP2, UGP3; Bacillus subtilis subsp. subtilis str. 168 gtaB, yngB, ytdA]: dTTP + alpha-D-glucose 1-phosphate = diphosphate + dTDP-alpha-D-glucose
   note: natural substrates
   ids: KEGG R02328; MetaCyc DTDPGLUCOSEPP-RXN; SABIO-RK 2281,8935; BRENDA BR47871,BS426212
- dTDP-4-dehydro-6-deoxy-alpha-D-glucopyranose 2,3-dehydratase (EC 4.2.1.159); no enzyme assigned: dTDP-4-dehydro-6-deoxy-alpha-D-glucopyranose = dTDP-2,6-dideoxy-D-glycero-hex-2-enos-4-ulose + H2O
   note: natural substrates
   ids: KEGG R06428; MetaCyc RXN-12404; BRENDA BR51536
- no enzyme assigned;  (EC 2.1.1): dTDP-3-amino-2,3,6-trideoxy-4-keto-D-glucose + S-Adenosyl-L-methionine <=> dTDP-3-amino-2,3,6-trideoxy-C-methyl-D-erythro-hexopyranos-4-ulose + S-Adenosyl-L-homocysteine
   note: C-methyl transferase,EvaC; natural substrates
   ids: KEGG R06627; MetaCyc RXN-15227
-  (EC 2.6.1): dTDP-3,4-dioxo-2,6-dideoxy-D-glucose + L-Glutamate <=> dTDP-3-amino-2,3,6-trideoxy-4-keto-D-glucose + 2-Oxoglutarate
   note: This transformation, believed to be catalyzed by the products of the evaB and evaC genes, has not been characterized yet |CITS: [20866105]|.; natural substrates
   ids: KEGG R06631; MetaCyc RXN-15233
- dTDP-glucose 4,6-dehydratase (EC 4.2.1.46) [Escherichia coli K-12 rfbB, rffG; Bacillus subtilis subsp. subtilis str. 168 rfbB]; UDP-glucose 4,6-dehydratase (EC 4.2.1.76) [Homo sapiens TGDS; Mus musculus Tgds; Arabidopsis thaliana RHM1, RHM2, RHM3]: dTDP-alpha-D-glucose = dTDP-4-dehydro-6-deoxy-alpha-D-glucose + H2O
   note: natural substrates
   ids: KEGG R06513; MetaCyc DTDPGLUCDEHYDRAT-RXN; SABIO-RK 2648,8948; BRENDA BR425
-  (EC SPONTANEOUS); dTDP-4-dehydro-6-deoxy-alpha-D-glucopyranose 2,3-dehydratase (EC 4.2.1.159): dTDP-2,6-dideoxy-D-glycero-hex-2-enos-4-ulose = dTDP-3,4-didehydro-2,6-dideoxy-alpha-D-glucose
   note: natural substrates
   ids: MetaCyc RXN-12943; BRENDA BR51537
-  (EC 5.1.3): dTDP-3-amino-2,3,6-trideoxy-C-methyl-D-erythro-hexopyranos-4-ulose <=> dTDP-L-4-oxovancosamine
   note: epimerase,EvaD; natural substrates
   ids: KEGG R06628; MetaCyc RXN-15226
- no enzyme assigned;  (EC 1.1.1): dTDP-L-4-oxovancosamine + NADPH + H+ <=> dTDP-L-epivancosamine + NADP+
   note: reductase,EvaE; natural substrates
   ids: KEGG R06629; MetaCyc RXN-15225
Gene names in square brackets are Swiss-Prot proteins with that EC number.